Organism: Mus musculus
Source: miRTarBase
Content: experimentally tested microRNA to target interactions; genes are those of the organism named

Repressed targets with strong evidence (2):
- Smad5 (SMAD family member 5): qRT-PCR, Western blot; PMID 25476774
- Trib3 (tribbles pseudokinase 3): Western blot; PMID 27084569

microRNA: mmu-miR-24-2-5p
